MNXR123210: RXN0-5146.c

Reaction: alpha-maltotetraose + a debranched alpha-limit dextrin = an alpha-limit dextrin + H2O
Not balanced or not checked.
Compounds:
- alpha-maltotetraose (MNXM1104617; chebi:61988), C24H42O21, charge 0, SMILES OC[C@H]1O[C@H](O[C@H]2[C@H](O)[C@@H](O)[C@@H](O[C@H]3[C@H](O)[C@@H](O)[C@@H](O[C@H]4[C@H](O)[C@@H](O)[C@@H](O)O[C@@H]4CO)O[C@@H]3CO)O[C@@H]2CO)[C@H](O)[C@@H](O)[C@@H]1O
- a debranched alpha-limit dextrin (MNXM7206; metacycM:CPD0-1027), C60H100O51*2, charge 0, SMILES [*]OC1O[C@H](CO)[C@@H](O[C@H]2O[C@H](CO)[C@@H](O[C@H]3O[C@H](CO)[C@@H](O[C@H]4O[C@H](CO)[C@@H](O[C@H]5O[C@H](CO)[C@@H](O[C@H]6O[C@H](CO)[C@@H](O[C@H]7O[C@H](CO)[C@@H](O[C@H]8O[C@H](CO)[C@@H](O[C@H]9O[C@H](CO)[C@@H](O[C@H]%10O[C@H](CO)[C@@H](O[*])[C@H](O)[C@H]%10O)[C@H](O)[C@H]9O)[C@H](O)[C@H]8O)[C@H](O)[C@H]7O)[C@H](O)[C@H]6O)[C@H](O)[C@H]5O)[C@H](O)[C@H]4O)[C@H](O)[C@H]3O)[C@H](O)[C@H]2O)[C@H](O)[C@H]1O
- an alpha-limit dextrin (MNXM8465; metacycM:CPD0-971), C156H262O131, charge 0, SMILES OC[C@H]1O[C@H](O[C@H]2[C@H](O)[C@@H](O)[C@@H](O[C@H]3[C@H](O)[C@@H](O)[C@@H](O[C@H]4[C@H](O)[C@@H](O)[C@@H](OC[C@H]5O[C@H](O[C@H]6[C@H](O)[C@@H](O)[C@@H](O[C@H]7[C@H](O)[C@@H](O)[C@@H](O[C@H]8[C@H](O)[C@@H](O)[C@@H](OC[C@H]9O[C@H](O[C@H]%10[C@H](O)[C@@H](O)[C@@H](O[C@H]%11[C@H](O)[C@@H](O)[C@@H](O[C@H]%12[C@H](O)[C@@H](O)[C@@H](O[C@H]%13[C@H](O)[C@@H](O)[C@@H](O[C@H]%14[C@H](O)[C@@H](O)[C@@H](O[C@H]%15[C@H](O)[C@@H](O)[C@@H](O[C@H]%16[C@H](O)[C@@H](O)[C@@H](O[C@H]%17[C@H](O)[C@@H](O)C(O)O[C@@H]%17CO)O[C@@H]%16CO[C@H]%16O[C@H](CO)[C@@H](O[C@H]%17O[C@H](CO)[C@@H](O[C@H]%18O[C@H](CO)[C@@H](O[C@H]%19O[C@H](CO)[C@@H](O)[C@H](O)[C@H]%19O)[C@H](O)[C@H]%18O)[C@H](O)[C@H]%17O)[C@H](O)[C@H]%16O)O[C@@H]%15CO)O[C@@H]%14CO)O[C@@H]%13CO)O[C@@H]%12CO)O[C@@H]%11CO)O[C@@H]%10CO)[C@H](O)[C@@H](O)[C@@H]9O[C@H]9O[C@H](CO)[C@@H](O)[C@H](O)[C@H]9O)O[C@@H]8CO)O[C@@H]7CO)O[C@@H]6CO)[C@H](O)[C@@H](O)[C@@H]5O[C@H]5O[C@H](CO)[C@@H](O[C@H]6O[C@H](CO)[C@@H](O[C@H]7O[C@H](CO)[C@@H](O[C@H]8O[C@H](CO)[C@@H](O)[C@H](O)[C@H]8O)[C@H](O)[C@H]7O)[C@H](O)[C@H]6O)[C@H](O)[C@H]5O)O[C@@H]4CO)O[C@@H]3CO)O[C@@H]2CO)[C@H](O)[C@@H](O)[C@@H]1O
- H2O (WATER; mnx:WATER), H2O, charge 0, SMILES [H]O[H]
EC numbers: 3.2.1.196 (limit dextrin alpha-1,6-maltotetraose-hydrolase); 3.2.1.33 (amylo-alpha-1,6-glucosidase)

The same reaction in each source database:
- MetaCyc RXN0-5146: an alpha-limit dextrin + H2O => maltotetraose + a debranched alpha-limit dextrin
- ModelSEED rxn26125 (RXN0-5146.c): H2O + CPD0-971 = Maltotetraose + CPD0-1027
